# multicomponent K+:H+ antiporter subunit G
KEGG ortholog K05564
Symbol: phaG

## Functional classification
* KEGG Orthology (KO) > Brite Hierarchies > Protein families: signaling and cellular processes > Transporters
* Transporters > Other transporters > Electrochemical potential-driven transporters

## Genes in model organisms
* Pseudomonas aeruginosa PAO1: PA1059

## Cross-references
* COG: COG1320
* TC: 2.A.63.1

## References
* Yamaguchi T et al. pH-dependent regulation of the multi-subunit cation/proton antiporter Pha1 system from Sinorhizobium meliloti. Microbiology 155:2750-6 (2009) doi:10.1099/mic.0.028563-0
* Putnoky P et al. The pha gene cluster of Rhizobium meliloti involved in pH adaptation and symbiosis encodes a novel type of K+ efflux system. Mol Microbiol 28:1091-101 (1998) PMID:9680201
